OR2M5 (olfactory receptor, family 2, subfamily M, member 5)
Signalling relations curated in SPIKE. Organism: Homo sapiens.

- Member of: Olfactory receptors-F2 (family)